Organism: Homo sapiens
Category: Metabolite Pathway / Drug Action

Compounds and other labels in the diagram
Zidovudine

Pathway: Zidovudine Drug Metabolism Action Pathway (SMP0142949, PW144617)